MPS IIIB - Sanfilippo syndrome B

Organism: Homo sapiens
Source: Reactome R-HSA-2206282

Mucopolysaccharidosis III (Sanfilippo syndrome) was described in 1963 by a pediatrician named Sylvester Sanfilippo (J. Pediat. 63: 837838, 1963, no reference). MPS IIIB (Mucopolysaccharidosis type IIIB, MPS IIIB, Sanfilippo syndrome type B; MIM:252920) is an autosomal recessive genetic disorder due to loss of function of alpha-N-acetylglucosaminidase (NAGLU; MIM:609701), involved in the hydrolysis of terminal non-reducing N-acetylglucosamine residues in heparan sulfate (HS) The gene encoding NAGLU was cloned in 1996 by Zhao and colleagues. It contains 6 exons and spans 8.3 kb on chromosome 17q21 (Zhao et al. 1996). MPSIIIB is characterized by severe CNS retardation but only mild somatic disease and death usually occurs in the second or third decade of life (Zhao et al. 1996, Yogalingam & Hopwood 2001, de Ruijter et al. 2011). MPS IIIB shows extensive molecular heterogeneity (Schmidtchen et al. 1998).
PMID: 11668611, 21235449, 8650226, 9443878

Part of: Mucopolysaccharidoses

Steps (the source gives no order):

1. Defective NAGLU does not hydrolyse heparan chain(2)
Failed reaction: it does not take place, and no products form. Normal inputs: H2O + GlcNAc- group
Takes place in: lysosomal lumen
Defective catalyst: NAGLU mutants, lacking its normal alpha-N-acetylglucosaminidase activity (EC 3.2.1.50)
MPS IIIB (Sanfilippo syndrome B, Mucopolysaccharidosis IIIB, MIM:252920) is an autosomal recessive genetic disorder due to loss of function of alpha-N-acetylglucosaminidase (NAGLU; MIM:609701), normally involved in the hydrolysis of terminal non-reducing N-acetyl-D-glucosamine residues in heparan and heparan sulfate (HS). Mutations that cause severe forms of MPSIIIB are R674C or H (Zhao et al. 1998), R297X (Yogalingam & Hopwood 2001, Zhao et al. 1998) and R626X (Beesley et al 2004).
Where:
  GlcNAc- group = alpha-D-GlcNAc-(1->4)-beta-D-GlcA-(1->3)-beta-D-Gal-(1->3)-beta-D-Gal-(1->4)-beta-D-Xyl(1-)
  NAGLU mutants = any of NAGLU R297*, NAGLU R626*, NAGLU R674C, NAGLU R674H
PMID: 11668611, 9443875, 14984474

2. Defective NAGLU does not hydrolyse Heparan sulfate chain(4)
Failed reaction: it does not take place, and no products form. Normal inputs: Heparan sulfate chain(4) + H2O
Takes place in: lysosomal lumen
Defective catalyst: NAGLU mutants, lacking its normal alpha-N-acetylglucosaminidase activity (EC 3.2.1.50)
MPS IIIB (Sanfilippo syndrome B, Mucopolysaccharidosis IIIB, MIM:252920) is an autosomal recessive genetic disorder due to loss of function of alpha-N-acetylglucosaminidase (NAGLU; MIM:609701), normally involved in the hydrolysis of terminal non-reducing N-acetyl-D-glucosamine residues in heparan and heparan sulfate (HS). Mutations that cause severe forms of MPSIIIB are R674C or H (Zhao et al. 1998), R297X (Yogalingam & Hopwood 2001, Zhao et al. 1998) and R626X (Beesley et al 2004).
Where:
  Heparan sulfate chain(4) = alpha-D-GlcNAc-(1->4)-beta-D-IdoA2S-(1->4)-alpha-D-GlcNS3S-(1->4)-beta-D-GlcA-(1->3)-beta-D-Gal-(1->3)-beta-D-Gal-(1->4)-beta-D-Xyl-yl group
PMID: 11668611, 9443875, 14984474

Participating genes (1): NAGLU